# FabR regulon

Organism: Aeromonas hydrophila subsp. hydrophila ATCC 7966
Source: RegPrecise 3
Regulator type: Transcription factor
Regulation mode: repressor
Size: 7 genes in 7 operons
Method: comparative genomics reconstruction; positions are relative to the first gene's start codon

Regulated operons:
Operon fadL
  Sites: AGCGTACACCTGTAGTAA at -192 (score 4.3); AGTAAACAACTGTACGCT at -179 (score 5)
  fadL (AHA_2144): Long-chain fatty acid transport protein
Operon hyIII
  Site: AGCTAACACTTGTACTCT at -64 (score 5.5)
  hyIII (AHA_3493): COG1272: Predicted membrane protein hemolysin III homolog
Operon OLE1
  Site: GGCGCACAGCTGTTCGCT at -35 (score 5.4)
  OLE1 (AHA_0366): Fatty acid desaturase (EC 1.14.19.1)
Operon fabA
  Site: AGCGAACAACTGTACGCT at -57 (score 6.1)
  fabA (AHA_2280): 3-hydroxydecanoyl-[acyl-carrier-protein] dehydratase (EC 4.2.1.60)
Operon lcfH
  Sites: GGCGAACACTTGTAAGCT at -98 (score 5.8); GGCGTACAACTGTTACTT at -33 (score 4.5)
  lcfH (AHA_0722): putative long-chain-fatty-acid--CoA ligase
Operon fabR
  Site: AGCGAACAGCTGTGCGCC at -131 (score 5.4)
  fabR (AHA_0367): Unsaturated fatty acid biosythesis repressor FabR, TetR family
Operon plsC
  Site: GGCGAACGCTTGTTCGCT at -65 (score 5.1)
  plsC (AHA_3740): 1-acyl-sn-glycerol-3-phosphate acyltransferase (EC 2.3.1.51)

Biological process: Fatty acid biosynthesis
Effector: Unsaturated acyl-ACP; Unsaturated acyl-CoA
Regulator family: TetR
Regulator locus tag: AHA_0367
Regulog: FabR - Psychromonadaceae/Aeromonadales
